A biosynthetic gene cluster
Organism: Aspergillus nidulans FGSC A4 (NCBI taxon 227321)
Biosynthetic class: PKS
Locus: AACD01000015.1, positions 111993-153232
Annotation: completeness unknown, quality questionable.

Genes, in cluster order
AN1027.2 (EAA65595.1; 318 aa, + strand): hypothetical protein
AN1028.2 (EAA65596.1; 628 aa, - strand): hypothetical protein
AN1029.2 (EAA65597.1; 666 aa, - strand): hypothetical protein
AN1030.2 (EAA65598.1; 405 aa, + strand): hypothetical protein. predicted role: biosynthetic, additional; domain order PKS_ER
AN1031.2 (EAA65599.1; 538 aa, - strand): hypothetical protein. predicted role: transport
AN1032.2 (EAA65600.1; 297 aa, - strand): hypothetical protein
AN1033.2 (EAA65601.1; 440 aa, + strand): hypothetical protein. predicted role: biosynthetic, additional; domains DAO
AN1034.2 (EAA65602.1; 2793 aa, + strand): hypothetical protein. predicted role: biosynthetic; domain order SAT - PKS_KS(Iterative-KS) - PKS_AT - PP-binding - cMT - TD
AN1035.2 (EAA65603.1; 481 aa, + strand): hypothetical protein. predicted role: biosynthetic, additional
AN1036.2 (EAA65604.1; 2527 aa, - strand): hypothetical protein. predicted role: biosynthetic; domain order PKS_KS(Iterative-KS) - PKS_AT - PKS_DH - cMT - PKS_ER - PKS_KR - PKS_PP
AN1037.2 (EAA65605.1; 426 aa, - strand): hypothetical protein

References: PMID 19199437, doi:10.1111/j.1742-7843.2010.00545.x, doi:10.1021/ja8088185

This cluster makes asperfuranone (MIBiG BGC0000022).

Compounds
asperfuranone: C19H24O5, 332.1624 Da; SMILES CC[C@H](C)/C=C(C)/C=C/C(=O)C1=C2C[C@@H](O)[C@](C)(O)C(=O)C2=CO1; bioactivity: Cytotoxicity; structure evidence: Other (Cell proliferation assay (XTT), 48 h treatment) [doi:10.1111/j.1742-7843.2010.00545.x]; Mass spectrometry [doi:10.1021/ja8088185]; NMR [doi:10.1021/ja8088185]; database ids npatlas:NPA010580